# UDP-N-acetyl-D-galactosamine:lactosylceramide-sulfate N-acetyl-D-galactrosaminyltransferase
KEGG reaction R12962

Equation:
UDP-N-acetyl-D-galactosamine + Lactosylceramide sulfate <=> UDP + Gangliotriaosylceramide-II3 sulfate

Compounds:
  UDP (C00015, C9H14N2O12P2)
  UDP-N-acetyl-D-galactosamine (C00203, C17H27N3O17P2)
  Lactosylceramide sulfate (C03405, C31H56NO16SR)
  Gangliotriaosylceramide-II3 sulfate (C22467, C39H69N2O21SR)

Substrate-product pairs:
  UDP / UDP-N-acetyl-D-galactosamine (RC00005)
  Lactosylceramide sulfate / Gangliotriaosylceramide-II3 sulfate (RC00049)

Pathways:
  Sphingolipid metabolism (map00600)
  Metabolic pathways (map01100)

Enzymes:
  (N-acetylneuraminyl)-galactosylglucosylceramide N-acetylgalactosaminyltransferase (EC 2.4.1.92)

Orthologs:
  (N-Acetylneuraminyl)-galactosylglucosylceramide N-acetylgalactosaminyltransferase (B4GALNT1, GALGT, K00725): human B4GALNT1
